Protein: TJP2 (tight junction protein 2)
Species: Canis lupus familiaris
Database: PhosphoSitePlus regulatory sites
Protein type: Adaptor/scaffold; Motility/polarity/chemotaxis
UniProt: Q95168

Modified sites with a known effect (3):
- S257 phosphorylation: PDARHAGsRSRSREH | function: intracellular localization | PMID 23804652
- S257 O-GlcNAc: PDARHAGsRSRSREH | function: protein degradation; intracellular localization; phosphorylation | note: GlcNAcylated S257 is no longer phosphorylated and directed to TJs, instead becomes degraded | PMID 23804652
- S369 phosphorylation: QLVVLRDsKQTLINI | function: intracellular localization | note: critical for the departure of ZO2 from the nucleus | PMID 19625451
